Kinetic measurements of one enzymatic reaction
Talaromyces stipitatus: Oxidoreductases (EC 1), tropB (B8M9J8). Source: Genetic, molecular, and biochemical basis of fungal tropolone biosynthesis (PMID 22508998).
  - forward direction; cofactor FAD; recombinant; Km(NADH) 0.0001582 M, kcat 3.1 s^-1

Reaction: NADH + H+ + O2 + 3-Methylorcinaldehyde <-> NAD+ + H2O + 2-Hydroxy-6-(hydroxymethylene)-2,5-dimethylcyclohex-4-ene-1,3-dione (SABIO-RK)